A KEGG ortholog group

Reactions catalysed
- Cys-Gly + H2O <=> L-Cysteine + Glycine (R00899)
- R-S-Cysteinylglycine + H2O <=> S-Substituted L-cysteine + Glycine (R04951)

Pathways
- Glutathione metabolism (map00480)
- Metabolic pathways (map01100)

Functional classification
- KEGG Orthology (KO) > Brite Hierarchies > Protein families: metabolism > Peptidases and inhibitors
- Enzymes > 3. Hydrolases > 3.4  Acting on peptide bonds (peptidases) > 3.4.11  Aminopeptidases > 3.4.11.2  membrane alanyl aminopeptidase
- Peptidases and inhibitors > Metallo peptidases > Family M1

This ortholog is aminopeptidase N.
KEGG ortholog K01256
Symbol: pepN
EC: 3.4.11.2

Genes in model organisms
- Arabidopsis thaliana (thale cress): AT1G63770
- Escherichia coli K-12 MG1655: pepN
- Oryza sativa japonica (Japanese rice): AAP-S
- Mycobacterium tuberculosis H37Rv: pepN
- Pseudomonas aeruginosa PAO1: pepN
- Synechocystis sp. PCC 6803: ape2

Cross-references
- COG: COG0308

References
- Tan PS et al. Characterization of the Lactococcus lactis pepN gene encoding an aminopeptidase homologous to mammalian aminopeptidase N. FEBS Lett 306:9-16 (1992) PMID:1352755
- Foglino M et al. Nucleotide sequence of the pepN gene encoding aminopeptidase N of Escherichia coli. Gene 49:303-9 (1986) PMID:2436977
- Butler MJ et al. The aminopeptidase N-encoding pepN gene of Streptomyces lividans 66. Gene 141:115-9 (1994) PMID:7909302
